Organism: Homo sapiens
Source: CollecTRI2
Regulator class: DNA-binding transcription factor
Content: signed links from curated resources and from text mining of abstracts (ExTRI2); counts in brackets are statements of an increase or a decrease

Activated targets (68):
- TBCA (tubulin folding cofactor A): ExTRI2; PMID 20218732
- LAMA1 (laminin subunit alpha 1): ExTRI2; PMID 27505711
- VDR (vitamin D receptor): ExTRI2; PMID 37265392
- ICAM4 (intercellular adhesion molecule 4 (Landsteiner-Wiener blood group)): ExTRI2; PMID 27505711
- FOS (Fos proto-oncogene, AP-1 transcription factor subunit): NTNU Curated; PMID 11026560
- TLR1 (toll like receptor 1): ExTRI2 (4 up, 0 down); PMID 21628060, 22239103
- CXCL10 (C-X-C motif chemokine ligand 10): ExTRI2 (3 up, 0 down); PMID 32012175, 31275320
- CCR4 (C-C motif chemokine receptor 4): ExTRI2 (2 up, 0 down); PMID 19923453
- CXCL12 (C-X-C motif chemokine ligand 12): ExTRI2; PMID 23265639
- FOXP3 (forkhead box P3): ExTRI2 (3 up, 2 down); PMID 36305192, 23128958, 31679515, 17202386
- NKX2-1 (NK2 homeobox 1): ExTRI2; PMID 24708100
- CLEC7A (C-type lectin domain containing 7A): ExTRI2; PMID 29666621
- CASP3 (caspase 3): ExTRI2 (3 up, 0 down); PMID 31942786
- RBP3 (retinol binding protein 3): ExTRI2; PMID 17116738, 22552229
- SPIB (Spi-B transcription factor): ExTRI2; PMID 33869219
- CCR7 (C-C motif chemokine receptor 7): ExTRI2; PMID 19923453
- CRP (C-reactive protein): ExTRI2; PMID 19015306
- IFNB1 (interferon beta 1): ExTRI2, GEREDB (2 up, 0 down); PMID 11274163, 15964547
- HSPA8 (heat shock protein family A (Hsp70) member 8): ExTRI2; PMID 20218732
- CYP2A13 (cytochrome P450 family 2 subfamily A member 13): ExTRI2, GEREDB (2 up, 0 down); PMID 16806803
- IFNG (interferon gamma): ExTRI2; PMID 36270546
- SOX2 (SRY-box transcription factor 2): ExTRI2; PMID 17312146
- TLR8 (toll like receptor 8): ExTRI2 (5 up, 0 down); PMID 21628060, 22239103
- SLC5A5 (solute carrier family 5 member 5): ExTRI2; PMID 24708100
- TBATA (thymus, brain and testes associated): ExTRI2; PMID 24029068
- TLR3 (toll like receptor 3): ExTRI2, NTNU Curated (6 up, 0 down); PMID 21628060, 27916941, 22239103
- PPP1R3C (protein phosphatase 1 regulatory subunit 3C): ExTRI2; PMID 35061506
- GAPDH (glyceraldehyde-3-phosphate dehydrogenase): ExTRI2; PMID 22613203
- TP63 (tumor protein p63): ExTRI2; PMID 23116172, 18832676
- CCR6 (C-C motif chemokine receptor 6): ExTRI2 (2 up, 0 down); PMID 29285761
- POU5F1 (POU class 5 homeobox 1): ExTRI2; PMID 17312146
- INS (insulin): ExTRI2 (8 up, 0 down); PMID 18083234, 16552513, 16246524, 21108470, 17323409, 22564670, 27048654, 25038256 and 4 more
- HLA-G (major histocompatibility complex, class I, G): ExTRI2 (3 up, 0 down); PMID 31322727
- TPO (thyroid peroxidase): ExTRI2; PMID 24708100
- TG (thyroglobulin): ExTRI2, GEREDB (3 up, 1 down); PMID 19264867, 24708100, 15492124
- MOG (myelin oligodendrocyte glycoprotein): ExTRI2 (2 up, 0 down); PMID 21108470
- MRC1 (mannose receptor C-type 1): ExTRI2; PMID 29795364
- CD163 (CD163 molecule): ExTRI2; PMID 29795364
- LIN28A (lin-28 RNA binding posttranscriptional regulator A): ExTRI2 (3 up, 0 down); PMID 22540148
- IL1A (interleukin 1 alpha): ExTRI2; PMID 21628060
- GLA (galactosidase alpha): ExTRI2; PMID 17947641
- C3 (complement C3): ExTRI2; PMID 33122082
- NANOG (Nanog homeobox): ExTRI2; PMID 17312146
- IL2RA (interleukin 2 receptor subunit alpha): ExTRI2; PMID 36270546
- CCL5 (C-C motif chemokine ligand 5): ExTRI2; PMID 36270546
- RAC1 (Rac family small GTPase 1): ExTRI2, GEREDB (2 up, 0 down); PMID 20407862
- CCL20 (C-C motif chemokine ligand 20): ExTRI2; PMID 29285761
- IL12B (interleukin 12B): ExTRI2; PMID 26548750
- LAG3 (lymphocyte activating 3): ExTRI2; PMID 26729097
- CXCL11 (C-X-C motif chemokine ligand 11): ExTRI2 (2 up, 0 down); PMID 32012175
- NOS2 (nitric oxide synthase 2): ExTRI2; PMID 21628060
- HSPB1 (heat shock protein family B (small) member 1): ExTRI2; PMID 20218732
- MMP9 (matrix metallopeptidase 9): ExTRI2 (2 up, 0 down); PMID 32012175
- TSHR (thyroid stimulating hormone receptor): ExTRI2, GEREDB (3 up, 0 down); PMID 19264867, 24708100
- DSG3 (desmoglein 3): ExTRI2; PMID 21048786
- IL1B (interleukin 1 beta): ExTRI2; PMID 29666621
- XCL1 (X-C motif chemokine ligand 1): ExTRI2 (2 up, 0 down); PMID 21300913
- TNF (tumor necrosis factor): ExTRI2; PMID 21628060
- TACSTD2 (tumor associated calcium signal transducer 2): ExTRI2; PMID 22562244
- BMP2 (bone morphogenetic protein 2): ExTRI2; PMID 23850677, 27432359
- UBD (ubiquitin like modifier D): ExTRI2; PMID 26401002
- ICAM1 (intercellular adhesion molecule 1): ExTRI2 (2 up, 0 down); PMID 32012175
- CHRNA1 (cholinergic receptor nicotinic alpha 1 subunit): ExTRI2, TRRUST; PMID 17687331, 25038256, 17590173
- PTCRA (pre T cell antigen receptor alpha): ExTRI2 (4 up, 0 down); PMID 22564670, 32547551, 19720399, 18836079, 20085707
- STAT1 (signal transducer and activator of transcription 1): ExTRI2 (3 up, 1 down); PMID 32012175, 30002654, 28769929, 36270546
- NT5E (5'-nucleotidase ecto): ExTRI2; PMID 26729097
- MUC6 (mucin 6, oligomeric mucus/gel-forming (gene/pseudogene)): ExTRI2; PMID 17360567
- PAX8 (paired box 8): ExTRI2; PMID 24708100

Repressed targets (19):
- ARAFP2 (ARAF pseudogene 2): ExTRI2; PMID 28754205
- CD80 (CD80 molecule): ExTRI2 (1 up, 3 down); PMID 14679106, 23116172, 22448160, 24516201
- CSTB (cystatin B): ExTRI2; PMID 18083234
- CTLA4 (cytotoxic T-lymphocyte associated protein 4): ExTRI2; PMID 35172142
- HIF1A (hypoxia inducible factor 1 subunit alpha): ExTRI2; PMID 36305192
- ICA1 (islet cell autoantigen 1): ExTRI2, SIGNOR (0 up, 6 down); PMID 22447927, 27765528
- ICOSLG (inducible T cell costimulator ligand): ExTRI2 (0 up, 5 down); PMID 34710738, 31023489, 34293711
- IL17A (interleukin 17A): ExTRI2; PMID 27851927
- IL1RN (interleukin 1 receptor antagonist): ExTRI2; PMID 15147962
- IL21 (interleukin 21): ExTRI2; PMID 34710738
- IL27 (interleukin 27): ExTRI2 (0 up, 3 down); PMID 34710738, 34293711
- IL6 (interleukin 6): ExTRI2 (1 up, 2 down); PMID 29795364, 34293711, 31023489
- P4HB (prolyl 4-hydroxylase subunit beta): ExTRI2; PMID 16628255
- PAX6 (paired box 6): ExTRI2 (1 up, 1 down); PMID 24143217
- PMEL (premelanosome protein): ExTRI2; PMID 22506061
- POMC (proopiomelanocortin): ExTRI2; PMID 36270546
- SEMG1 (semenogelin 1): ExTRI2 (1 up, 1 down); PMID 25911201, 19603556
- SPP1 (secreted phosphoprotein 1): ExTRI2; PMID 21952165
- VCAM1 (vascular cell adhesion molecule 1): ExTRI2 (1 up, 2 down); PMID 16421949, 27505711

Targets with no sign in the literature, given a positive sign by the database's default rules (24):
- CCNB2 (cyclin B2): ExTRI2; PMID 21819345
- MAGEB6 (MAGE family member B6): ExTRI2; PMID 27563821
- PSMB11 (proteasome subunit beta 11): ExTRI2; PMID 26453754
- OXT (oxytocin/neurophysin I prepropeptide): ExTRI2; PMID 19077444
- NUP93 (nucleoporin 93): ExTRI2; PMID 21856934
- CLDN3 (claudin 3): ExTRI2; PMID 17277780
- CCL22 (C-C motif chemokine ligand 22): ExTRI2; PMID 24990081
- TOP2A (DNA topoisomerase II alpha): ExTRI2; PMID 21856934
- TNFRSF11B (TNF receptor superfamily member 11b): ExTRI2; PMID 26254339
- PDIA2 (protein disulfide isomerase family A member 2): ExTRI2; PMID 23991207
- TRAPPC10 (trafficking protein particle complex subunit 10): ExTRI2; PMID 7633421
- BMP4 (bone morphogenetic protein 4): ExTRI2; PMID 27432359
- IGFBP1 (insulin like growth factor binding protein 1): ExTRI2; PMID 27432359
- MPZ (myelin protein zero): ExTRI2; PMID 22490868
- MALAT1 (metastasis associated lung adenocarcinoma transcript 1): ExTRI2; PMID 34700158
- LAMB3 (laminin subunit beta 3): ExTRI2; PMID 21856934
- IGF2 (insulin like growth factor 2): ExTRI2; PMID 17192574, 19077444
- HOXA10 (homeobox A10): ExTRI2; PMID 27432359
- IL7 (interleukin 7): ExTRI2; PMID 27851927
- MPO (myeloperoxidase): ExTRI2; PMID 23393320
- CCL17 (C-C motif chemokine ligand 17): ExTRI2; PMID 24990081
- COL2A1 (collagen type II alpha 1 chain): ExTRI2, GEREDB; PMID 19479827, 20414703
- IFI30 (IFI30 lysosomal thiol reductase): ExTRI2; PMID 34700158
- XIST (X inactive specific transcript): ExTRI2; PMID 34700158

Regulator: AIRE (autoimmune regulator)
